Pathway figure: 3PodR analytic framework for sex-informed drug repurposing
Paper: Integrative Transcriptomic and Perturbagen Analyses Reveal Sex-Specific Molecular Signatures Across Glioma Subtypes. Madhu Vishnu Sankar Reddy Rami Reddy, et al. Cancers (Basel). 2026 Jan;18(1). PMC12784860, F2

Caption: The 3PodR analytic framework for sex-informed drug repurposing. The 3PodR pipeline is a modular, R-based workflow designed to integrate transcriptomic data with drug repurposing analyses. It consists of three sequential analytic pods: (1) GSEA Pod: Gene Set Enrichment Analysis (GSEA) is applied to ranked transcriptomes to identify globally dysregulated pathways between glioma grades in a sex-stratified manner; (2) EnrichR Pod: leading-edge genes from the top GSEA pathways are input into EnrichR for over-representation analysis, enabling focused identification of functionally enriched gene sets using curated databases; (3) iLINCS Pod: refined gene sets are queried in the iLINCS platform to identify small molecules predicted to reverse sex-specific transcriptional signatures. Together, this stepwise framework progresses from broad pathway screening to targeted identification of actionable drug repurposing candidates
